Left side:
- 2alpha-hydroxyisomotiol [2α-hydroxyisomotiol]: CHEBI:232472; formula C30H50O2, charge 0; SMILES CC(C)[C@H]1CC[C@@H]2[C@]1(C)CC[C@]1(C)C3=C(CC[C@@]21C)[C@@]1(C)C[C@@H](O)[C@H](O)C(C)(C)[C@@H]1CC3
- UDP-alpha-D-glucose [UDP-α-D-glucose(2−)]: CHEBI:58885; formula C15H22N2O17P2, charge -2; SMILES O=c1ccn([C@@H]2O[C@H](COP(=O)([O-])OP(=O)([O-])O[C@H]3O[C@H](CO)[C@@H](O)[C@H](O)[C@H]3O)[C@@H](O)[C@H]2O)c(=O)[nH]1
Right side:
- 3-O-(beta-D-glucopyranosyl)-2alpha-hydroxyisomotiol [3-O-(β-D-glucopyranosyl)-2α-hydroxyisomotiol]: CHEBI:232475; formula C36H60O7, charge 0; SMILES CC(C)[C@H]1CC[C@@H]2[C@]1(C)CC[C@]1(C)C3=C(CC[C@@]21C)[C@@]1(C)C[C@@H](O)[C@H](O[C@@H]2O[C@H](CO)[C@@H](O)[C@H](O)[C@H]2O)C(C)(C)[C@@H]1CC3
- UDP [UDP(3−)]: CHEBI:58223; formula C9H11N2O12P2, charge -3; SMILES O=c1ccn([C@@H]2O[C@H](COP(=O)([O-])OP(=O)([O-])[O-])[C@@H](O)[C@H]2O)c(=O)[nH]1
- H(+) [hydron]: CHEBI:15378; formula H, charge 1; SMILES [H+]
Reaction SMILES (left to right): [H][C@@]12CC[C@H](C(C)C)[C@@]1(C)CC[C@]1(C)C3=C(CC[C@@]21C)[C@@]1(C)C[C@@H](O)[C@H](O)C(C)(C)[C@]1([H])CC3.O=C1C=CN([C@@H]2O[C@H](COP(=O)([O-])OP(=O)([O-])O[C@H]3O[C@H](CO)[C@@H](O)[C@H](O)[C@H]3O)[C@@H](O)[C@H]2O)C(=O)N1>>[H][C@@]12CC[C@H](C(C)C)[C@@]1(C)CC[C@]1(C)C3=C(CC[C@@]21C)[C@@]1(C)C[C@@H](O)[C@H](O[C@@H]2O[C@H](CO)[C@@H](O)[C@H](O)[C@H]2O)C(C)(C)[C@]1([H])CC3.O=C1C=CN([C@@H]2O[C@H](COP(=O)([O-])OP(=O)([O-])[O-])[C@@H](O)[C@H]2O)C(=O)N1.[H+]
Status: approved, chemically balanced.

Enzymes curated in Swiss-Prot (1 proteins, 1 organisms):
- Humicola fuscoatra (Tomato root rot fungus): fsoA, Terpene cyclase-glycosyl transferase fusion protein fsoA (P9WEH1; physiological direction left-to-right; experimental; PMID:38654452)

Literature: PMID:38654452

These participants make up RHEA:82739: 2alpha-hydroxyisomotiol + UDP-alpha-D-glucose = 3-O-(beta-D-glucopyranosyl)-2alpha-hydroxyisomotiol + UDP + H(+)
